Eukaryotic transcription initiation
Gallus gallus pathway, WikiPathways WP830
This pathway was inferred from Homo sapiens pathway WP405(r29565)] with a 80% conversion rate.
Classified as: RNA polymerase II transcription initiation pathway; RNA polymerase I transcription initiation pathway; RNA polymerase III transcription initiation pathway

In eukaryotes, RNA polymerase, and therefore the initiation of transcription, requires the presence of a core promoter sequence in the DNA. RNA polymerase is able to bind to core promoters in the presence of various specific transcription factors. The most common type of core promoter in eukaryotes is a short DNA sequence known as a TATA box. The TATA box, as a core promoter, is the binding site for a transcription factor known as TATA binding protein (TBP), which is itself a subunit of another transcription factor, called Transcription Factor II D (TFIID). After TFIID binds to the TATA box via the TBP, five more transcription factors and RNA polymerase combine around the TATA box in a series of stages to form a preinitiation complex. One transcription factor, DNA helicase, has helicase activity and so is involved in the separating of opposing strands of double-stranded DNA to provide access to a single-stranded DNA template. However, only a low, or basal, rate of transcription is driven by the preinitiation complex alone. Other proteins known as activators and repressors, along with any associated coactivators or corepressors, are responsible for modulating transcription rate.

Source: Wikipedia)

How the pathway is wired:
- 3 -- 3
- 3 -- 5
- 5 -- 5
- 5 -- 3
- 5 leads to 5
- 5 leads to 3
- TATA -- 3
- TATA -- 5

Also drawn, without a connecting line: TFIID (ILK, TAF12, TAF13, RCJMB04_15p4 (TAF5), TAF6, TAF9, TAF7); TFIIA (GTF2A2); TFIIE (GTF2E1, GTF2E2); RNA polymerase III; (small stable RNAs) (POLR3B, POLR3K, POLR3H, POLR3D, POLR3E); TFIIB (GTF2B); TFIIH (CDK7, GTF2H2, ERCC3, GTF2H4, GTF2H3, ERCC2, GTF2H1, CCNH, MNAT1); TFIIF (GTF2F2); POLR1A; POLR2A; POLR2K; POLR1B; POLR2B; POLR2H; POLR1D; POLR2C; POLR2I; POLR1E; POLR2E; POLR2J; POLR2F; POLR2G; TBP

Members (40): POLR2A, POLR3B, CDK7, GTF2A2, ILK, GTF2F2, GTF2B, POLR2K, POLR3K, TAF12, GTF2H2, TBP, POLR2B, POLR2E, POLR2C, ERCC3, POLR3H, GTF2H4, TAF13, POLR1E, GTF2H3, TAF5, POLR1B, POLR3D, ERCC2, POLR2I, GTF2H1, POLR2J, TAF6, POLR1A, GTF2E1, CCNH, POLR3E, POLR2H, POLR1D, TAF9, MNAT1, GTF2E2, POLR2F, TAF7

Diagram labels: Transcription Initiation Factors (TIFs); RNA polymerase I; RNA polymerase II; (large ribosomal RNAs); (mRNA, snRNPs); TATA Box binding protein; TFIIA; RNA pol II; TFIIF; TFIIE; TFIIH; TFIIB; Gene Regulatory Proteins; TFIID; (recognize surface DNA geometry); TATA; dsDNA; Steps 1) TBP binds TATA box; Steps 2) Association of TIFs and RNA polymerase; Steps 3) DNA melting by association with TFIIH; Steps 4) Transcription elongation by NTPs; Steps 5) RNA elongation with CDT phosphorylation
References:
- Lee TI et al. (1998) Regulation of gene expression by TBP-associated proteins. Genes Dev. PMID 9585500
- Lemon B et al. (2000) Orchestrated response: a symphony of transcription factors for gene control. Genes Dev. PMID 11040209